Organism: Rhizobium etli CFN 42
Source: RegPrecise 3
Regulator type: Transcription factor
Regulation mode: repressor
Size: 14 genes in 7 operons
Method: comparative genomics reconstruction; positions are relative to the first gene's start codon

Regulated operons:
Operon sufS2-sufB-PF01541-sufC-sufD-sufS1-PF01883-sufA
  Site: AGTTTAGAACAATTCGAAACT at -206 (score 6.6)
  sufS2 (RHE_CH02254): Cysteine desulfurase (EC 2.8.1.7)
  sufB (RHE_CH02253): ABC transporter involved in Fe-S cluster assembly, permease protein
  PF01541 (RHE_CH02252): Excinuclease ABC, C subunit-like
  sufC (RHE_CH02251): ABC transporter involved in Fe-S cluster assembly, ATP-binding protein
  sufD (RHE_CH02250): ABC transporter involved in Fe-S cluster assembly, permease protein
  sufS1 (RHE_CH02249): Cysteine desulfurase (EC 2.8.1.7), SufS subfamily
  PF01883 (RHE_CH02248): PaaD-like protein (DUF59) involved in Fe-S cluster assembly
  sufA (RHE_CH02247): Iron binding protein SufA for iron-sulfur cluster assembly
Operon iprA
  Site: ATCTTAAAATTATTCCAAACT at -99 (score 5.6)
  iprA (RHE_CH00304): Iron-regulated protein A precursor
Operon mbfA
  Site: GGTTTAGAATTATTCTAAATT at -34 (score 6.4)
  mbfA (RHE_CH00257): membrane-bound ferritin
Operon rirA
  Site: ATTTTGGAATTGTTCAAAACT at -69 (score 6.1)
  rirA (RHE_CH00735): Iron-responsive transcriptional regulator RirA, Rrf2 family
Operon hemA
  Site: TGTCTGGAATCATTCAAAAAA at -118 (score 5.2)
  hemA (RHE_CH03846): 5-aminolevulinate synthase (EC 2.3.1.37)
Operon fumA
  Site: CATTTAGATCGGTTCCAATTT at -156 (score 4.6)
  fumA (RHE_CH02385): Fumarate hydratase class I, aerobic (EC 4.2.1.2)
Operon fssA
  Site: TCTTTTGAAGAATTCTAAAGA at -57 (score 5.4)
  fssA (RHE_CH00381): putative nifU-like iron-sulphur cluster scaffold protein

Regulon: Irr regulon
Biological process: Iron homeostasis
Effector: Heme
Regulator family: FUR
Regulator locus tag: RHE_CH00106
Regulog: Irr - Rhizobiales
